# Thromboxane A2 receptor antagonist
KEGG drug group DG01517

Class
  Anti-allergic agent

Members
  D07140  Picotamide (BAN)
  D01123  Seratrodast (JAN/USAN/INN)
  D01128  Ramatroban (JAN/INN)  <JP>
  Ifetroban
  D04500  Ifetroban (USAN/INN)
  D04501  Ifetroban sodium (USAN)
  D03642  Daltroban (USAN/INN)
  D05727  Ridogrel (USAN/INN)
  D05970  Sulotroban (USAN/INN)
  D06280  Vapiprost hydrochloride (JAN/USAN)
  D09774  Imitrodast sodium (JAN)
